Regulator: NFATC3 (nuclear factor of activated T cells 3)
Species: Homo sapiens
Database: CollecTRI2
Regulator class: DNA-binding transcription factor
Content: signed links from curated resources and from text mining of abstracts (ExTRI2); counts in brackets are statements of an increase or a decrease

Activated targets (66):
- NPPB (natriuretic peptide B): ExTRI2; PMID 28863192
- FGF18 (fibroblast growth factor 18): ExTRI2; PMID 19059606, 15252029
- LINC01194 (long independently transcribed non-coding RNA 1194): ExTRI2 (2 up, 0 down); PMID 22642569
- RUNX2 (RUNX family transcription factor 2): ExTRI2; PMID 34845564
- TNFSF11 (TNF superfamily member 11): ExTRI2, CytReg (5 up, 2 down); PMID 21514407, 19671684, 25187507
- GUCY1A1 (guanylate cyclase 1 soluble subunit alpha 1): ExTRI2; PMID 19592461
- MIR23A (microRNA 23a): ExTRI2, GEREDB (4 up, 0 down); PMID 19574461, 33246743, 23929433
- ABCB1 (ATP binding cassette subfamily B member 1): ExTRI2 (4 up, 0 down); PMID 34500231, 22988121, 24582564
- NOS2 (nitric oxide synthase 2): ExTRI2 (5 up, 0 down); PMID 24970700, 33045713, 21464294
- PTEN (phosphatase and tensin homolog): ExTRI2; PMID 21148296
- TRIM17 (tripartite motif containing 17): ExTRI2 (2 up, 0 down); PMID 25215946
- IRF7 (interferon regulatory factor 7): ExTRI2; PMID 27697837
- FOXA1 (forkhead box A1): ExTRI2; PMID 16998587
- FN1 (fibronectin 1): ExTRI2; PMID 29909608
- CXCL3 (C-X-C motif chemokine ligand 3): ExTRI2 (5 up, 0 down); PMID 37523510, 37163433, 25225460
- SP7 (Sp7 transcription factor): ExTRI2; PMID 17623776
- AIF1 (allograft inflammatory factor 1): ExTRI2 (2 up, 0 down); PMID 22116621
- EDN1 (endothelin 1): ExTRI2, NTNU Curated; PMID 20647310, 24291639, 24239798
- MDM2 (MDM2 proto-oncogene): ExTRI2; PMID 26795951
- SFTPB (surfactant protein B): ExTRI2; PMID 16998587
- NR4A1 (nuclear receptor subfamily 4 group A member 1): ExTRI2; PMID 34109683
- DDIT4 (DNA damage inducible transcript 4): ExTRI2, NTNU Curated (5 up, 0 down); PMID 22696685
- TNF (tumor necrosis factor): ExTRI2, GEREDB (4 up, 0 down); PMID 12626567, 29535830, 33045713, 16260608, 21726630
- CTNNB1 (catenin beta 1): ExTRI2; PMID 35332692
- CCL5 (C-C motif chemokine ligand 5): ExTRI2; PMID 31903118
- CCL2 (C-C motif chemokine ligand 2): ExTRI2 (3 up, 0 down); PMID 37163433, 37523510, 34917508, 25225460
- FASLG (Fas ligand): ExTRI2 (2 up, 0 down); PMID 9712859, 31030170, 9846484, 15644446
- MUC2 (mucin 2, oligomeric mucus/gel-forming): ExTRI2, NTNU Curated (3 up, 0 down); PMID 22696685
- CTSD (cathepsin D): TRRUST, SIGNOR (3 up, 0 down); PMID 16219765
- ITPR3 (inositol 1,4,5-trisphosphate receptor type 3): ExTRI2; PMID 28724635
- PTGS2 (prostaglandin-endoperoxide synthase 2): ExTRI2, SIGNOR, NTNU Curated (6 up, 0 down); PMID 21871017, 21642596, 24291639
- BACE1 (beta-secretase 1): ExTRI2; PMID 22846573
- MYOG (myogenin): ExTRI2 (2 up, 0 down); PMID 18676376
- ABCA3 (ATP binding cassette subfamily A member 3): ExTRI2, TFactS (4 up, 0 down); PMID 17890326, 16998587, 27190064
- TWIST2 (twist family bHLH transcription factor 2): ExTRI2; PMID 27391798
- ETV2 (ETS variant transcription factor 2): ExTRI2; PMID 28419336
- IFNB1 (interferon beta 1): ExTRI2; PMID 33520407
- BGLAP (bone gamma-carboxyglutamate protein): ExTRI2 (2 up, 0 down); PMID 36257194
- FOXA2 (forkhead box A2): ExTRI2; PMID 16998587
- VIM (vimentin): ExTRI2; PMID 29909608
- BMP2 (bone morphogenetic protein 2): ExTRI2; PMID 12239209
- POU5F1 (POU class 5 homeobox 1): ExTRI2 (2 up, 0 down); PMID 31040921
- GPC6 (glypican 6): SIGNOR (2 up, 0 down); PMID 21871017
- SPP1 (secreted phosphoprotein 1): ExTRI2 (3 up, 1 down); PMID 31277946, 19965778
- IFNG (interferon gamma): ExTRI2, GEREDB (2 up, 0 down); PMID 12626567
- TFF1 (trefoil factor 1): TRRUST, SIGNOR (3 up, 0 down); PMID 16219765
- AQP2 (aquaporin 2): ExTRI2 (2 up, 0 down); PMID 28736155
- F3 (coagulation factor III, tissue factor): ExTRI2; PMID 28724635
- BMP1 (bone morphogenetic protein 1): ExTRI2; PMID 12239209
- CDKN1A (cyclin dependent kinase inhibitor 1A): ExTRI2; PMID 15980153
- SFTPD (surfactant protein D): GOA, GEREDB (2 up, 0 down); PMID 15173172
- IGF1 (insulin like growth factor 1): ExTRI2; PMID 17229811
- CD274 (CD274 molecule): ExTRI2; PMID 31519770
- IFNA1 (interferon alpha 1): ExTRI2 (2 up, 0 down); PMID 27697837
- ATF3 (activating transcription factor 3): ExTRI2, NTNU Curated (2 up, 0 down); PMID 22446101
- POU3F1 (POU class 3 homeobox 1): ExTRI2; PMID 36064319
- ACHE (acetylcholinesterase (Yt blood group)): ExTRI2, GEREDB (2 up, 0 down); PMID 17320203
- IFNL1 (interferon lambda 1): ExTRI2; PMID 33520407
- SFTPC (surfactant protein C): ExTRI2; PMID 16998587
- MIR204 (microRNA 204): ExTRI2 (2 up, 0 down); PMID 34570211
- MYOCD (myocardin): ExTRI2, GEREDB (4 up, 0 down); PMID 20177053
- IL2 (interleukin 2): ExTRI2, CytReg (7 up, 0 down); PMID 7739550, 17513763, 8543769, 7730629, 21642596, 9300694, 29180489, 14735145
- CPT2 (carnitine palmitoyltransferase 2): ExTRI2; PMID 31904482
- STIM1 (stromal interaction molecule 1): ExTRI2; PMID 23206701
- BCL2 (BCL2 apoptosis regulator): ExTRI2 (3 up, 0 down); PMID 20369390, 9768749
- MMP3 (matrix metallopeptidase 3): ExTRI2 (3 up, 0 down); PMID 23625833

Repressed targets (28):
- B3GAT3 (beta-1,3-glucuronyltransferase 3): ExTRI2, GEREDB (0 up, 2 down); PMID 19147493
- CD40LG (CD40 ligand): ExTRI2, GEREDB (0 up, 2 down); PMID 12626567, 9300694
- CDH1 (cadherin 1): ExTRI2; PMID 23929433, 29909608
- CLDN1 (claudin 1): ExTRI2; PMID 29909608
- CX3CL1 (C-X3-C motif chemokine ligand 1): ExTRI2; PMID 26527057
- EZH2 (enhancer of zeste 2 polycomb repressive complex 2 subunit): ExTRI2; PMID 37735624
- FOS (Fos proto-oncogene, AP-1 transcription factor subunit): ExTRI2, NTNU Curated (1 up, 1 down); PMID 22446101, 19059606
- FOXC2 (forkhead box C2): ExTRI2; PMID 29909608
- IL4 (interleukin 4): ExTRI2; PMID 12626567, 9300694
- IL5 (interleukin 5): ExTRI2, GEREDB (1 up, 1 down); PMID 12626567
- IL6 (interleukin 6): SIGNOR, CytReg (2 up, 1 down); PMID 17079331
- JUN (Jun proto-oncogene, AP-1 transcription factor subunit): ExTRI2, NTNU Curated (1 up, 1 down); PMID 22446101, 19059606
- KCNA5 (potassium voltage-gated channel subfamily A member 5): ExTRI2 (0 up, 2 down); PMID 15087419, 36373478
- KCNB1 (potassium voltage-gated channel subfamily B member 1): ExTRI2, GEREDB (0 up, 5 down); PMID 15322114, 15087419, 25670860
- KCNC1 (potassium voltage-gated channel subfamily C member 1): ExTRI2, GEREDB (1 up, 3 down); PMID 19027024, 16614306
- KCND2 (potassium voltage-gated channel subfamily D member 2): ExTRI2 (0 up, 2 down); PMID 15087419, 16614306
- KCND3 (potassium voltage-gated channel subfamily D member 3): ExTRI2 (0 up, 2 down); PMID 15087419, 16614306
- KCNIP2 (potassium voltage-gated channel interacting protein 2): ExTRI2; PMID 16614306
- MFN1 (mitofusin 1): ExTRI2; PMID 31903137
- MSR1 (macrophage scavenger receptor 1): ExTRI2; PMID 34570211
- MTOR (mechanistic target of rapamycin kinase): ExTRI2 (0 up, 2 down); PMID 22696685
- MYH7 (myosin heavy chain 7): ExTRI2 (1 up, 1 down); PMID 36302531, 36624121
- NFATC1 (nuclear factor of activated T cells 1): ExTRI2; PMID 19059606
- RAG1 (recombination activating 1): ExTRI2 (1 up, 3 down); PMID 31822296
- SELE (selectin E): ExTRI2; PMID 26527057
- TNFSF10 (TNF superfamily member 10): ExTRI2, CytReg (2 up, 1 down); PMID 21603612
- TP53 (tumor protein p53): ExTRI2; PMID 26795951
- TYR (tyrosinase): ExTRI2 (1 up, 1 down); PMID 34030962

Targets with no sign in the literature, given a positive sign by the database's default rules (16):
- LRRC55 (leucine rich repeat containing 55): ExTRI2; PMID 33346797
- CXCR5 (C-X-C motif chemokine receptor 5): ExTRI2, HTRI; PMID 14993281, 24330068
- MYC (MYC proto-oncogene, bHLH transcription factor): ExTRI2; PMID 28881766
- COL5A1 (collagen type V alpha 1 chain): ExTRI2; PMID 32997513
- CDH5 (cadherin 5): ExTRI2; PMID 34917508
- CCR2 (C-C motif chemokine receptor 2): ExTRI2; PMID 29535830
- CCL3 (C-C motif chemokine ligand 3): ExTRI2; PMID 19059606
- BMP4 (bone morphogenetic protein 4): ExTRI2; PMID 19059606
- MMP28 (matrix metallopeptidase 28): ExTRI2; PMID 31903118
- FCER2 (Fc epsilon receptor II): Pavlidis2021; PMID 17513763
- MTFR1 (mitochondrial fission regulator 1): ExTRI2; PMID 26633713
- CR2 (complement C3d receptor 2): ExTRI2, Pavlidis2021; PMID 17513763, 11907091
- CCR1 (C-C motif chemokine receptor 1): ExTRI2; PMID 19059606
- IL11 (interleukin 11): ExTRI2; PMID 34917508
- SRPX2 (sushi repeat containing protein X-linked 2): ExTRI2; PMID 33393109
- IL3 (interleukin 3): ExTRI2; PMID 9300694
